UBR2 (ubiquitin protein ligase E3 component n-recognin 2)
Signalling relations curated in SPIKE. Organism: Homo sapiens.

- Interacts with: RECQL4 (IP) [PMID 20096650]